Ornithine aminotransferase, mitochondrial (OAT, UniProt P04181)

Organism: Homo sapiens
Cofactors: Pyridoxal 5'-phosphate
EC: 2.6.1.13
Copies in the complex: 4

Reactions catalysed
Ornithine + Oxoglutaric acid <=> L-Glutamic γ-semialdehyde + L-Glutamic acid